Organism: Bacillus subtilis 168
Source: DBTBS 4.1

Genes; Synonyms; Direction; Genome position; function, COG ID and conserved groups, where given
yknW; +; 1503582..1504277
yknX; +; 1504282..1505415; COG0845M
yknY; +; 1505416..1506108; COG1136V
yknZ; +; 1506105..1507298; COG0577V
Operon evidence: Genome analysis
Reference: Huang X, et al. (1999), Genbank AF012285
Comments:
Binding factor
Regulation; Location; Absolute position; Binding seq.(cis-element); Experimental evidence
AbrB; Negative; -60:-15; 1503496..1503541; GGTTTTTGGAAATTTATTAGAAAAACATGAAACTTTTTGATATCCT
Qian Q, et al. (2002): RG FT
SigW; Promoter; -39:+4; 1503518..1503560; AAACATGAAACTTTTTGATATCCTTCCCGTACTATTTGTTAGA
Huang X, et al. (1999): S1 Cao M, et al. (2002): AR
Terminator sequence; Absolute position; Position from stop codon; Free energy [kcal/mol]
Downstream of
AGTAGCCTCATGCAACATGCATGAGGTTTTTTTATGTTTAG >>>>>>>>> <<<<<<<<<
yknZ

Regulated operon: yknWXYZ
